Organism: Homo sapiens

Regulation collected from pathway and interaction resources:
1. CSNK2A1 (Casein kinase II subunit alpha) acts on [this gene product] [PhosphoSite, iPTMnet; PMID 19324893]
2. [this gene product] ([this gene product]) induces transcription of [this gene product] [ExTRI, NTNU.Curated; PMID 10101294, 12270938, 12655000, 15062550, 21215263, 22874537]
3. SP1 (Transcription factor Sp1) induces transcription of [this gene product] [FANTOM4, GEREDB, Pavlidis2021, DoRothEA confidence D; PMID 10767553, 11726291]
4. SP3 (Transcription factor Sp3) induces transcription of [this gene product] [FANTOM4, GEREDB, Pavlidis2021, DoRothEA confidence D; PMID 10767553, 11726291]
5. FOXA2 (Hepatocyte nuclear factor 3-beta) induces transcription of [this gene product] [ExTRI, GEREDB, Pavlidis2021, TFe, DoRothEA confidence A; PMID 10767553]
6. GATA4 (Transcription factor GATA-4) induces transcription of [this gene product] [ExTRI, GEREDB, Pavlidis2021; PMID 10767553]
7. RUNX1 (Runt-related transcription factor 1) induces transcription of [this gene product] [SIGNOR; PMID 28213513]
8. Transcription factors without a cited paper, each induces transcription of [this gene product]: LYL1+TCF3 [KEGG-MEDICUS]
9. Phosphorylation at Ser163 by CSNK2A1 [PhosphoSite]
10. Phosphorylation at Ser177 by CSNK2A1 [PhosphoSite]
11. Binding partners, no direction known: EFEMP2 [HPRD, SPIKE; PMID 16189514, 16713569]; GATA2 [HPRD, SPIKE; PMID 15016828]; GATA6 [HPRD, SPIKE; PMID 15016828]; JUN [HPRD, SPIKE; PMID 11551904]; KRTAP10-8 [HuRI, IntAct; PMID 25416956, 32296183]; KRTAP4-12 [HPRD, SPIKE; PMID 16189514, 16713569]; PML [HPRD, Lit-BM-17, SPIKE; PMID 10597310, 16189514]; PSMA3 [HPRD, SPIKE; PMID 12826010]; TLE1 [HPRD, Lit-BM-17, SPIKE; PMID 15187083]

Intercellular roles and location: intracellular
SIGNOR pathways: Acute Myeloid Leukemia

Target: HHEX
Identifier: Q03014
Protein name: Hematopoietically-expressed homeobox protein HHEX